Reaction: 1-20:5(5Z,8Z,11Z,14Z,17Z)-2-lysophosphatidylcholine (MNXM1091654) + Triacylglycerol (16:1(9Z)/16:1(9Z)/18:3(6Z,9Z,12Z)) (MNXM1094198) = Phosphatidylcholine(20:5(5Z,8Z,11Z,14Z,17Z)/18:3(6Z,9Z,12Z)) (MNXM1093801) + 1,2-Diacyl-sn-glycerol (dihexadec-9-enoyl, n-C16:1) (MNXM3774)
Not balanced or not checked.
Compounds:
- 1-20:5(5Z,8Z,11Z,14Z,17Z)-2-lysophosphatidylcholine (MNXM1091654; biggM:1agpc205)
- Triacylglycerol (16:1(9Z)/16:1(9Z)/18:3(6Z,9Z,12Z)) (MNXM1094198; biggM:tag1619Z1619Z183n6)
- Phosphatidylcholine(20:5(5Z,8Z,11Z,14Z,17Z)/18:3(6Z,9Z,12Z)) (MNXM1093801; biggM:pc205n3183n6)
- 1,2-Diacyl-sn-glycerol (dihexadec-9-enoyl, n-C16:1) (MNXM3774; biggM:12dgr161), C35H64O5, charge 0, SMILES CCCCCCC=CCCCCCCCC(=O)OCC(CO)OC(=O)CCCCCCCC=CCCCCCC

The same reaction in each source database:
- BiGG: 1-20:5(5Z,8Z,11Z,14Z,17Z)-2-lysophosphatidylcholine + Triacylglycerol (16:1(9Z)/16:1(9Z)/18:3(6Z,9Z,12Z)) = 1,2-Diacyl-sn-glycerol (dihexadec-9-enoyl, n-C16:1) + Phosphatidylcholine(20:5(5Z,8Z,11Z,14Z,17Z)/18:3(6Z,9Z,12Z))

Names: Phospholipid: diacylglycerol acyltransferase (16:1(9Z)/16:1(9Z)/18:3(6Z,9Z,12Z))

Source identifiers: BiGG PLDAGAT_HDE_HDE_GLNA_PC_7_c
MetaNetX MNXR161362
